SynGO synapse annotation of Bcr
GO-CAM causal activity model. Organism: Rattus norvegicus.
Rationale: BCR was enriched in postsynaptic density fractions. BCR was localized in spines and dendrites.. Experimental description: Materials and Methods Animals. Male Sprague Dawley rats were used for experiments including dissociated hippocampal culture, immunoblot analysis, in vivo coimmunoprecipitation, and electron microscopy.
Gene products: Bcr

Annotated activities:
1. activity of Bcr [PMID 20962234]
   occurs in: postsynaptic density, intracellular component (part of glutamatergic synapse (part of hippocampal formation)) [PMID 20962234]